A compound

Properties:
- Formula: C10H16NO5PS2
- Exact mass: 325.0208
- Mol weight: 325.35

Classification:
- Pesticides > Pesticides > Insecticides > Organophosphorus insecticides

The compound described above: Famphur
KEGG compound C18658
Also called: Famophos

Cross-references:
- CAS: 52-85-7
- PubChem: 124489332
- ChEBI: 38677
